Pathway figure: Anti-EGFR Antibody Efficiently and Specifically Inhibits Human TSC2−/− Smooth Muscle Cell Proliferation. Possible Treatment Options for TSC and LAM
Paper: Anti-EGFR Antibody Efficiently and Specifically Inhibits Human TSC2−/− Smooth Muscle Cell Proliferation. Possible Treatment Options for TSC and LAM. Elena Lesma, et al. PLoS One. 2008;3(10):e3558. PMC2570214, F8
Text mining of the figure suggests these Homo sapiens genes: EGF, TSC1, TSC2, RHEB
Text mining of the figure suggests these Mus musculus genes: Egf, ras, Tsc1, Tsc2, Rheb

Caption: A: In wild type cells, activation of either pathways result in the phosphorylation of both RSK1 and Akt that, in turn, are capable of phosphorylating tuberin directly. B: In TSC2−/− ASM cells, the loss of tuberin may lead to modification of ERK-RSK1 function with direct/indirect regulation of mTOR and p706K. ERK-RSK1 pathway appears to have a more relevant role while the PI3K cascade, may not be properly regulated. This might explain the EGF requirement for proliferation of TSC2−/− ASM cells.
